# Androgenetic Alopecia
Organism: Homo sapiens
Source: DisGeNet, disease

Members (13):
- ABCC2, AR, BRD4, CRH, HR, MTHFR, PARP1, SRD5A2, SUPV3L1, TNFRSF10A, VDR, ZDHHC13, ZFP36